EC 1.16.99.1: [Co(II) methylated amine-specific corrinoid protein] reductase

Reaction catalysed:
- 2 Co(II)-[methylamine-specific corrinoid protein] + AH2 + ATP + H2O = 2 Co(I)-[methylamine-specific corrinoid protein] + A + ADP + phosphate + 3 H(+)
- 2 Co(II)-[dimethylamine-specific corrinoid protein] + AH2 + ATP + H2O = 2 Co(I)-[dimethylamine-specific corrinoid protein] + A + ADP + phosphate + 3 H(+)
- 2 Co(II)-[trimethylamine-specific corrinoid protein] + AH2 + ATP + H2O = 2 Co(I)-[trimethylamine-specific corrinoid protein] + A + ADP + phosphate + 3 H(+)
Comments:
- Methyltrophic corrinoid proteins must have the cobalt atom in the active cobalt(I) state to become methylated.
- Because the cobalt(I)/cobalt(II) transformation has a very low redox potential the corrinoid cofactor is subject to adventitious oxidation to the cobalt(II) state, which renders the proteins inactive.
- This enzyme, characterized from the methanogenic archaeon Methanosarcina barkeri, reduces cobalt(II) back to cobalt(I), restoring activity.
- The enzyme acts on the corrinoid proteins involved in methanogenesis from methylamine, dimethylamine, and trimethylamine, namely MtmC, MtbC, and MttC, respectively.
- While in vitro the enzyme can use Ti(III)-citrate as the electron donor, the in vivo donor is not known.
- The enzyme from Methanosarcina barkeri contains a C-terminal [4Fe-4S] ferredoxin-like domain.
Class: Oxidoreductases (EC 1.-.-.-) > Oxidizing metal ions (EC 1.16.-.-) > With other acceptors (EC 1.16.99.-)
Rhea reactions: 2 Co(II)-[methylamine-specific corrinoid protein] + AH2 + ATP + H2O = 2 Co(I)-[methylamine-specific corrinoid protein] + A + ADP + phosphate + 3 H(+) (RHEA:65816); 2 Co(II)-[dimethylamine-specific corrinoid protein] + AH2 + ATP + H2O = 2 Co(I)-[dimethylamine-specific corrinoid protein] + A + ADP + phosphate + 3 H(+) (RHEA:65832); 2 Co(II)-[trimethylamine-specific corrinoid protein] + AH2 + ATP + H2O = 2 Co(I)-[trimethylamine-specific corrinoid protein] + A + ADP + phosphate + 3 H(+) (RHEA:65836)
Cofactors recorded on its proteins: [4Fe-4S] cluster (1)
Pathways recorded on its proteins:
- One-carbon metabolism; methanogenesis from methylamine (1)
- One-carbon metabolism; methanogenesis from dimethylamine (1)
- One-carbon metabolism; methanogenesis from trimethylamine (1)

Swiss-Prot proteins (1 in 1 organisms):
- Methanosarcina barkeri: ramA (B8Y445)
